OptFlux repository model iCyh755: Biotin metabolism
Organism: an organism that the file does not name
3 reactions and 3 genes.
The model file names no subsystems; reactions are grouped by the subsystem or pathway that their identifiers have in BiGG, VMH, KEGG or MetaCyc, so a group may be only a fragment of its pathway.

- H+ + ATP + BIOT → PPi + Biotinyl-5-AMP in the cytosol. Biotin:CoA ligase (AMP-forming) (EC 6.3.4.15), encoded by Cyan8802_3332.
- ATP + CO2 + 7-8-Diaminononanoate → 3 H+ + ADP + Phosphate + Dethiobiotin in the cytosol. 7,8-Diaminononanoate:carbon-dioxide cyclo-ligase (EC 6.3.3.3), encoded by Cyan8802_3426.
- L-Alanine + H+ + Pimeloyl-CoA ⇌ CO2 + CoA + 8-Amino-7-oxononanoate in the cytosol. 6-Carboxyhexanoyl-CoA:L-alanine C-carboxyhexanoyltransferase (EC 2.3.1.47), encoded by Cyan8802_0065.